TTTY17C (Homo sapiens): relations recorded in Comparative Toxicogenomics Database

TTTY17C is affected by sodium arsenite [PMID 25879800].